Glutaral (cpd16499) in ModelSEED biochemistry

formula C5H8O2, charge 0, mass 100.0; SMILES O=CCCCC=O; InChIKey SXRSQZLOMIGNAQ-UHFFFAOYSA-N

Synonyms: 1,5-Pentanedial; Glutaraldehyde; glutaraldehyde; glutardialdehyde; pentanedial

KEGG C12518; MetaCyc CPD-9052

Formed in:
- 2 O2 + 2 Reduced flavoprotein + Irinotecan <=> 2 H2O + 2 Oxidized flavoprotein + NPC + Glutaral (rxn12029, EC 1.14.14.1)
Consumed in:
- H2O + Glutaral + 2 Oxidized-ferredoxins <=> 3 H+ + 5-Oxopentanoate + 2 Reduced-ferredoxins (rxn57915)